Organism: Homo sapiens
Source: TRRUST v2
Content: regulatory links found by sentence-based text mining and checked by hand

Activated targets (4):
- CCND2 (cyclin D2): PMID 9339900
- CDKN1B (cyclin dependent kinase inhibitor 1B): PMID 15064717
- FXR2 (FMR1 autosomal homolog 2): PMID 16886907
- SOX18 (SRY-box transcription factor 18): PMID 18496767

Targets, direction not stated (9):
- HBB (hemoglobin subunit beta): PMID 15833715
- LPIN1 (lipin 1): PMID 19553673
- GFI1B (growth factor independent 1B transcriptional repressor): PMID 19965638
- SOX3 (SRY-box transcription factor 3): PMID 19799567
- ABCB1 (ATP binding cassette subfamily B member 1): PMID 18234965
- HOXB7 (homeobox B7): PMID 12697323
- FOS (Fos proto-oncogene, AP-1 transcription factor subunit): PMID 23595228
- FAS (Fas cell surface death receptor): PMID 9261184
- FDPS (farnesyl diphosphate synthase): PMID 20450493

Transcription factor: NFYC (nuclear transcription factor Y subunit gamma)
